# malonyl-CoA:malonyl-CoA malonyltransferase (6-hydroymusizin-2-carboxylate-forming)
KEGG reaction R13617

Equation:
Acyl-carrier protein + 7 Malonyl-CoA <=> 7 CoA + 6-Hydroxymusizin-2-carbonyl-[acyl-carrier protein] + 7 CO2 + 2 H2O

Enzymes:
  6-hydroxymusizin-2-carbonyl-[acyl-carrier protein] synthase (EC 2.3.1.335)
